Organism: Sorangium cellulosum (strain So ce56) (Polyangium cellulosum (strain So ce56))

Sub-pathway: N-acetyl-alpha-D-glucosamine 1-phosphate from alpha-D-glucosamine 6-phosphate (route II)
Step 2 of 2: Bifunctional protein GlmU, gene glmU (sce5276), UniProt A9FSV7, EC 2.7.7.23, 2.3.1.157
  alpha-D-glucosamine 1-phosphate + acetyl-CoA = N-acetyl-alpha-D-glucosamine 1-phosphate + CoA + H(+) [RHEA:13725]
  N-acetyl-alpha-D-glucosamine 1-phosphate + UTP + H(+) = UDP-N-acetyl-alpha-D-glucosamine + diphosphate [RHEA:13509]
  Cofactors: Mg(2+)
  Location: Cytoplasm
  Evidence for the pathway: by sequence model

Sub-pathway: UDP-N-acetyl-alpha-D-glucosamine from N-acetyl-alpha-D-glucosamine 1-phosphate
Step 1 of 1: Bifunctional protein GlmU, gene glmU (sce5276), UniProt A9FSV7, EC 2.7.7.23, 2.3.1.157
  alpha-D-glucosamine 1-phosphate + acetyl-CoA = N-acetyl-alpha-D-glucosamine 1-phosphate + CoA + H(+) [RHEA:13725]
  N-acetyl-alpha-D-glucosamine 1-phosphate + UTP + H(+) = UDP-N-acetyl-alpha-D-glucosamine + diphosphate [RHEA:13509]
  Cofactors: Mg(2+)
  Location: Cytoplasm
  Function: Catalyzes the last two sequential reactions in the de novo biosynthetic pathway for UDP-N-acetylglucosamine (UDP-GlcNAc). The C-terminal domain catalyzes the transfer of acetyl group from acetyl coenzyme A to glucosamine-1-phosphate (GlcN-1-P) to produce N-acetylglucosamine-1-phosphate (GlcNAc-1-P), which is converted into UDP-GlcNAc by the transfer of uridine 5-monophosphate (from uridine 5-triphosphate), a reaction catalyzed by the N-terminal domain.
  Evidence for the pathway: by sequence model

Pathway: UDP-N-acetyl-alpha-D-glucosamine biosynthesis (nucleotide-sugar biosynthesis) in Sorangium cellulosum (strain So ce56) (Polyangium cellulosum (strain So ce56)).
